# GDP-6-deoxy-alpha-D-altrose:sordaricin 6-deoxy-D-altrosyltransferase
KEGG reaction R12012

## Equation
GDP-6-deoxy-alpha-D-altrose + Sordaricin <=> 4'-O-Demethylsordarin + GDP

## Compounds
- GDP (C00035, C10H15N5O11P2)
- Sordaricin (C21846)
- 4'-O-Demethylsordarin (C21847, C26H38O8)
- GDP-6-deoxy-alpha-D-altrose (C21848)

## Enzymes
- sordaricin 6-deoxyaltrosyltransferase (EC 2.4.1.353)

## Cross-references
- RHEA: 11403
